Organism: Halobacterium salinarum (strain ATCC 29341 / DSM 671 / R1)

Sub-pathway: L-histidine from 5-phospho-alpha-D-ribose 1-diphosphate
Step 1 of 9: ATP phosphoribosyltransferase, gene hisG (OE_4152R), UniProt B0R7E9, EC 2.4.2.17
  1-(5-phospho-beta-D-ribosyl)-ATP + diphosphate = 5-phospho-alpha-D-ribose 1-diphosphate + ATP [RHEA:18473]
  Cofactors: Mg(2+)
  Regulation: Feedback inhibited by histidine.
  Location: Cytoplasm
  Evidence for the pathway: by sequence model
Step 2 of 9: Phosphoribosyl-ATP pyrophosphatase, gene hisE (OE_4641R), UniProt B0R877, EC 3.6.1.31
  1-(5-phospho-beta-D-ribosyl)-ATP + H2O = 1-(5-phospho-beta-D-ribosyl)-5'-AMP + diphosphate + H(+) [RHEA:22828]
  Location: Cytoplasm
  Evidence for the pathway: by sequence model
Step 3 of 9: Phosphoribosyl-AMP cyclohydrolase, gene hisI (OE_4199R), UniProt B0R7I1, EC 3.5.4.19
  1-(5-phospho-beta-D-ribosyl)-5'-AMP + H2O = 1-(5-phospho-beta-D-ribosyl)-5-[(5-phospho-beta-D-ribosylamino)methylideneamino]imidazole-4-carboxamide [RHEA:20049]
  Cofactors: Mg(2+), Zn(2+)
  Location: Cytoplasm
  Function: Catalyzes the hydrolysis of the adenine ring of phosphoribosyl-AMP.
  Evidence for the pathway: by sequence model
Step 5 of 9: Imidazole glycerol phosphate synthase subunit HisF, gene hisF (OE_2268R), UniProt B0R4B2, EC 4.3.2.10
  5-[(5-phospho-1-deoxy-D-ribulos-1-ylimino)methylamino]-1-(5-phospho-beta-D-ribosyl)imidazole-4-carboxamide + L-glutamine = D-erythro-1-(imidazol-4-yl)glycerol 3-phosphate + 5-amino-1-(5-phospho-beta-D-ribosyl)imidazole-4-carboxamide + L-glutamate + H(+) [RHEA:24793]
  Location: Cytoplasm
  Evidence for the pathway: by sequence model
Step 6 of 9: Imidazoleglycerol-phosphate dehydratase, gene hisB (OE_4220F), UniProt B0R7J1, EC 4.2.1.19
  D-erythro-1-(imidazol-4-yl)glycerol 3-phosphate = 3-(imidazol-4-yl)-2-oxopropyl phosphate + H2O [RHEA:11040]
  Location: Cytoplasm
  Evidence for the pathway: by sequence model
Step 7 of 9: Histidinol-phosphate aminotransferase, gene hisC (OE_2507R), UniProt B0R4Q4, EC 2.6.1.9
  L-histidinol phosphate + 2-oxoglutarate = 3-(imidazol-4-yl)-2-oxopropyl phosphate + L-glutamate [RHEA:23744]
  Cofactors: pyridoxal 5'-phosphate
  Evidence for the pathway: by sequence model

Pathway: L-histidine biosynthesis (amino-acid biosynthesis) in Halobacterium salinarum (strain ATCC 29341 / DSM 671 / R1).
